Fatty acid biosynthesis in Pseudomonas aeruginosa UCBPP-PA14
Subsystem of Pseudomonas aeruginosa PA14 (BioModels MODEL2205090001), a genome-scale metabolic model of Pseudomonas aeruginosa UCBPP-PA14. It holds 27 reactions and 29 genes.
The model assigns no subsystems; reactions are grouped by the KEGG pathway of their KEGG reaction, so a group may be only a fragment of its pathway.

- (R)-3-Hydroxyoctadecanoyl-[acyl-carrier protein] => H2O + Trans-octadec-2-enoyl-[acyl-carrier protein] in the cytosol. 3-hydroxyacyl-[acyl-carrier-protein] dehydratase (n-C18:0) (EC 4.2.1.61, 2.3.1.-, 4.2.1.-, 4.2.1.59), encoded by PA14_17190.
- 3-Oxodecanoyl-[acyl-carrier protein] + H+ + NADPH <=> (R)-3-Hydroxydecanoyl-[acyl-carrier protein] + NADP+ in the cytosol. 3-oxoacyl-[acyl-carrier-protein] reductase (n-C10:0) (EC 2.3.1.86, 1.1.1.100, 2.3.1.-, 2.3.1.85), encoded by PA14_25660.
- (R)-3-Hydroxydecanoyl-[acyl-carrier protein] => H2O + Trans-Dec-2-enoyl-[acyl-carrier protein] in the cytosol. 3-hydroxyacyl-[acyl-carrier-protein] dehydratase (n-C10:0) (EC 4.2.1.59, 2.3.1.-, 2.3.1.85, 2.3.1.86, 4.2.1.58, 4.2.1.60, 4.2.1.61), encoded by PA14_17190.
- 3-Oxododecanoyl-[acyl-carrier protein] + H+ + NADPH <=> (R)-3-Hydroxydodecanoyl-[acyl-carrier protein] + NADP+ in the cytosol. 3-oxoacyl-[acyl-carrier-protein] reductase (n-C12:0) (EC 2.3.1.86, 1.1.1.100, 2.3.1.-, 2.3.1.85), encoded by PA14_25660.
- (R)-3-Hydroxydodecanoyl-[acyl-carrier protein] => H2O + Trans-Dodec-2-enoyl-[acyl-carrier protein] in the cytosol. 3-hydroxyacyl-[acyl-carrier-protein] dehydratase (n-C12:0) (EC 4.2.1.59, 2.3.1.-, 2.3.1.85, 2.3.1.86, 4.2.1.58, 4.2.1.60, 4.2.1.61), encoded by PA14_17190.
- 3-Oxotetradecanoyl-[acyl-carrier protein] + H+ + NADPH <=> (R)-3-Hydroxytetradecanoyl-[acyl-carrier protein] + NADP+ in the cytosol. 3-oxoacyl-[acyl-carrier-protein] reductase (n-C14:0) (EC 2.3.1.86, 1.1.1.100, 2.3.1.-, 2.3.1.85), encoded by PA14_25660.
- (R)-3-Hydroxytetradecanoyl-[acyl-carrier protein] => H2O + Trans-Tetradec-2-enoyl-[acyl-carrier protein] in the cytosol. 3-hydroxyacyl-[acyl-carrier-protein] dehydratase (n-C14:0) (EC 4.2.1.59, 2.3.1.-, 2.3.1.85, 2.3.1.86, 4.2.1.61), encoded by PA14_17190.
- 3-Oxohexadecanoyl-[acyl-carrier protein] + H+ + NADPH <=> R-3-hydroxypalmitoyl-[acyl-carrier protein] + NADP+ in the cytosol. 3-oxoacyl-[acyl-carrier-protein] reductase (n-C16:0) (EC 2.3.1.86, 1.1.1.100, 2.3.1.-, 2.3.1.85), encoded by PA14_25660.
- R-3-hydroxypalmitoyl-[acyl-carrier protein] => H2O + Trans-Hexadec-2-enoyl-[acyl-carrier protein] in the cytosol. 3-hydroxyacyl-[acyl-carrier-protein] dehydratase (n-C16:0) (EC 4.2.1.59, 2.3.1.-, 2.3.1.85, 2.3.1.86, 4.2.1.61), encoded by PA14_17190.
- 3-Oxohexanoyl-[acyl-carrier protein] + H+ + NADPH <=> (R)-3-Hydroxyhexanoyl-[acyl-carrier protein] + NADP+ in the cytosol. 3-oxoacyl-[acyl-carrier-protein] reductase (n-C6:0) (EC 2.3.1.86, 1.1.1.100, 2.3.1.-, 2.3.1.85), encoded by PA14_25660.
- (R)-3-Hydroxyhexanoyl-[acyl-carrier protein] => H2O + Trans-Hex-2-enoyl-[acyl-carrier protein] in the cytosol. 3-hydroxyacyl-[acyl-carrier-protein] dehydratase (n-C6:0) (EC 4.2.1.59, 2.3.1.-, 2.3.1.85, 2.3.1.86, 4.2.1.58), encoded by PA14_17190.
- 3-Oxooctanoyl-[acyl-carrier protein] + H+ + NADPH <=> (R)-3-Hydroxyoctanoyl-[acyl-carrier protein] + NADP+ in the cytosol. 3-oxoacyl-[acyl-carrier-protein] reductase (n-C8:0) (EC 2.3.1.86, 1.1.1.100, 2.3.1.-, 2.3.1.85), encoded by PA14_25660.
- (R)-3-Hydroxyoctanoyl-[acyl-carrier protein] => H2O + Trans-Oct-2-enoyl-[acyl-carrier protein] in the cytosol. 3-hydroxyacyl-[acyl-carrier-protein] dehydratase (n-C8:0) (EC 4.2.1.59, 2.3.1.-, 2.3.1.85, 2.3.1.86, 4.2.1.58, 4.2.1.61), encoded by PA14_17190.
- Acetyl-CoA + ATP + Bicarbonate => ADP + H+ + Malonyl-CoA + Phosphate in the cytosol. Acetyl-CoA carboxylase (EC 6.4.1.2, 6.3.4.14), encoded by PA14_17270 and PA14_64100 and PA14_64110 and PA14_23860.
- Acyl carrier protein + Malonyl-CoA <=> CoA + Malonyl-[acyl-carrier protein] in the cytosol. Malonyl-CoA-ACP transacylase (EC 2.3.1.86, 2.3.1.-, 2.3.1.0, 2.3.1.39, 2.3.1.85), encoded by (PA14_02620 and PA14_25670) or (PA14_25670 and PA14_25650).
- Acetyl-ACP + H+ + Malonyl-[acyl-carrier protein] => Acyl carrier protein + Acetoacetyl-ACP + CO2 in the cytosol. Beta-ketoacyl-ACP synthase (EC 2.3.1.86, 2.3.1.-, 2.3.1.179, 2.3.1.180, 2.3.1.41, 2.3.1.85), encoded by PA14_25690 or PA14_43690.
- Acyl carrier protein + Acetyl-CoA <=> Acetyl-ACP + CoA in the cytosol. Acetyl-CoA ACP transacylase (EC 2.3.1.86, 2.3.1.-, 2.3.1.179, 2.3.1.180, 2.3.1.38, 2.3.1.41, 2.3.1.85), encoded by PA14_25670 and PA14_43690.
- Acetyl-CoA + H+ + Malonyl-[acyl-carrier protein] => Acetoacetyl-ACP + CO2 + CoA in the cytosol. Beta-ketoacyl-ACP synthase (2) (EC 2.3.1.180, 2.3.1.207), encoded by PA14_20950 or PA14_21540 or PA14_68360.
- ATP + CoA + Hexadecanoate (n-C16:0) => AMP + Palmitoyl-CoA (n-C16:0CoA) + Diphosphate in the cytosol. Fatty acid  CoA ligase  hexadecanoate (EC 6.2.1.3, 6.2.1.-), encoded by PA14_21370 or PA14_21340 or PA14_31470 or PA14_13110 or PA14_48600 or PA14_43610.
- Cis-hexadec-9-enoyl-[acyl-carrier protein] (n-C16:1) + 1-hexadecanoyl-sn-glycerol 3-phosphate => pa160161 + Acyl carrier protein in the cytosol. rPY00162 (EC 2.3.1.51), encoded by PA14_00060 or PA14_31750.
- H+ + CTP + pa160161 => CDP-pa160161 + Diphosphate in the cytosol. rPY00163 (EC 2.7.7.41), encoded by PA14_17120 or PA14_31760.
- L-Serine + CDP-pa160161 => ps160161 + H+ + CMP in the cytosol. rPY00164 (EC 2.7.8.8), encoded by PA14_62120.
- Cis-octadec-11-enoyl-[acyl-carrier protein] (n-C18:1) + 1-octadecanoyl-sn-glycerol 3-phosphate => pa180181 + Acyl carrier protein in the cytosol. rPY00167 (EC 2.3.1.51), encoded by PA14_00060 or PA14_31750.
- H+ + CTP + pa180181 => CDP-pa180181 + Diphosphate in the cytosol. rPY00168 (EC 2.7.7.41), encoded by PA14_17120 or PA14_31760.
- L-Serine + CDP-pa180181 => ps180181 + H+ + CMP in the cytosol. rPY00169 (EC 2.7.8.8), encoded by PA14_62120.
- 0.5 O2 + Dodecanoyl-ACP (n-C12:0ACP) => 2-hydroxydodecanoyl-[acyl-carrier protein] in the cytosol. S-2-hydroxylauroyl-ACP synthase (EC 1.14.11.-), encoded by PA14_58550 or PA14_52150.
- trans,trans-2,3,4,5-tetradehydroacyl-CoA (C8) + H+ + NADPH <=> Trans-2,3-didehydroacyl-CoA (C8) + NADP+ in the cytosol. 2,4-dienoyl-CoA reductase (C8) (EC 1.3.1.34), encoded by PA14_24170 or PA14_63640.

Genes: PA14_17190, PA14_25660, PA14_17270, PA14_64100, PA14_64110, PA14_23860, PA14_25670, PA14_43690, PA14_21370, PA14_21340, PA14_31470, PA14_13110, PA14_48600, PA14_43610, PA14_25690, PA14_20950, PA14_21540, PA14_68360, PA14_02620, PA14_25650, PA14_00060, PA14_31750, PA14_17120, PA14_31760, PA14_62120, PA14_58550, PA14_52150, PA14_24170, PA14_63640